Organism: Homo sapiens

Regulation collected from pathway and interaction resources:
- ATM (Serine-protein kinase ATM) acts on [this gene product] [SPIKE; PMID 20164059]
- MYC (Myc proto-oncogene protein) activates [this gene product] [SPIKE; PMID 17093053]
- AR (Androgen receptor) regulates transcription of [this gene product] [HTRIdb; PMID 20610535]
- Binding partners, no direction known: CAVIN1 [HuRI, IntAct; PMID 32296183]; DNTT [HPRD, Lit-BM-17; PMID 12786946]; ESR1 [HPRD, Lit-BM-17; PMID 15047147]; ESR2 [HPRD, SPIKE; PMID 15047147]; PPARG [HPRD, SPIKE; PMID 1504714, 15047147]

Intercellular roles and location: intracellular

Target: DNTTIP2
Identifier: Q5QJE6
Protein name: Deoxynucleotidyltransferase terminal-interacting protein 2